# BUB1 (BUB1 mitotic checkpoint serine/threonine kinase)

Organism: Homo sapiens
Source: PhosphoSitePlus kinase-substrate dataset
Notation: residue and position, then seven residues on each side, with modifiable residues in lower case

Substrates (5):
- BUB1 (BUB1 mitotic checkpoint serine/threonine kinase): T589 WGIRCNktLAPsPks (in vitro); S563 RsVSRLPsKPKEEVP (in vitro); S510 QFQkNVRssGAWGVN (in vitro); S667 ksPkQALssHMysAS (in vitro); S969 FTAKCETsGFQCVEM in Pkinase (in vitro); T960 MKLFPkGtIFTAKCE in Pkinase (in vitro); T148 RLFQTRLtETHLPAQ (in vitro); T552 NKPTGARtFGERsVS (in vitro); T213 NMERRVItISkSEys (in vitro); S419 THEFkPQsGAEIKEG (in vitro); S679 sASLLRLsQPAAGGV (in vitro); T173 QVLNQMItSksNPGN (in vitro); S454 GMVQAtPskVQPsPt (in vitro); S511 FQkNVRssGAWGVNK (in vitro); S618 FHkLPVEsVHILEDk (in vitro); S176 NQMItSksNPGNNMA (in vitro); S752 KLIFKLLsGLskPVS (in vitro); S525 KIISSLSsAFHVFED (in vitro); S198 SELsGVIsSACDkES (in vitro)
- BUB3 (BUB3 mitotic checkpoint protein): S19 PPEDGISsVkFSPNT in WD40 (in vitro)
- CDC20 (cell division cycle 20): S72 SkVQttPskPGGDRy (in vitro); S41 EAAGPAPsPMRAANR (in vitro); S161 QkAtPGssRKtCRYI (in vitro); S153 NRLkVLysQkAtPGs (in vitro); S92 AAQMEVAsFLLSkEN (in vitro); T157 VLysQkAtPGssRKt (in vitro)
- H2AC17 (H2A clustered histone 17): T120 AVLLPkktEsHHkAk in Histone_H2A_C (in vivo and in vitro)
- STAT3 (signal transducer and activator of transcription 3): S727 NtIDLPMsPrTLDSL (in vivo and in vitro)
